# ESCRT-I complex, VPS37A-UBAP1 variant
Type: complex
Organism: Homo sapiens
Identifier: SIGNOR-C607
Members: UBAP1, VPS28, TSG101, VPS37A

Targets:
ESCRT-I complex, VPS37A-UBAP1 variant (complex) up-regulates Membrane_fusion (phenotype) (indirect). PMID 22361144
ESCRT-I complex, VPS37A-UBAP1 variant (complex) up-regulates Multivesicular_body_assembly (phenotype) (indirect). PMID 22361144
ESCRT-I complex, VPS37A-UBAP1 variant (complex) up-regulates the quantity of ESCRT-II complex (complex) by binding. PMID 22361144